Amines
Homo sapiens, Comparative Toxicogenomics Database, MeSH D000588

Interactions in context:
- CYP1A2 protein affects the metabolism of and results in increased activity of Amines (PMID 12505289)
- CYP1A2 protein results in increased hydroxylation of and affects the metabolism of Amines (PMID 15613766)
- CYP1B1 protein affects the metabolism of Amines (PMID 15122594)
- GSTA1 protein affects the metabolism of and results in decreased activity of Amines metabolite (PMID 12505289)
- NAT1 protein results in increased acetylation of Amines (PMID 15122594)
- NAT2 protein affects the metabolism of and results in increased activity of Amines (PMID 12505289)
- NAT2 protein results in decreased activity of Amines (PMID 15613766)
- NAT2 protein results in increased acetylation of Amines (PMID 15122594)
- NAT2 protein results in increased activity of Amines (PMID 15700302)
- SULT1A1 protein affects the metabolism of Amines (PMID 15122594)

Effects on cell and tissue processes:
- Carnosine inhibits the reaction [[cupric chloride results in increased protein oxidation] which results in decreased abundance of Amines], in Erythrocytes (PMID 32745495)
- [cupric chloride results in increased protein oxidation] which results in decreased abundance of Amines, in Erythrocytes (PMID 32745495)
